# heparosan-glucuronate 5-epimerase
EC 5.1.3.36
Class: Isomerases > Racemases and epimerases > Acting on carbohydrates and derivatives
Systematic name: [heparosan]-D-glucuronate 5-epimerase
Also called: HG-5epi

Reaction
* [heparosan]-D-glucuronate = [acharan]-L-iduronate

Substrates
* [heparosan]-D-glucuronate

Products
* [acharan]-L-iduronate

Comment
* The enzyme, characterized from the giant African snail Achatina fulica, participates in the biosynthetic pathway of acharan sulfate. Unlike EC 5.1.3.17, heparosan-N-sulfate-glucuronate 5-epimerase, it shows no activity with D-glucuronate residues in heparosan-N-sulfate.

History
* EC 5.1.3.36 created 2015

References
* Mochizuki H et al. Heparosan-glucuronate 5-epimerase: Molecular cloning and characterization of a novel enzyme. Glycobiology 25:735-44 (2015) PMID:25677302
